artemisinate (cpd23797) in ModelSEED biochemistry

formula C15H21O2, charge -1, mass 234.0; SMILES C=C(C(=O)[O-])[C@@H]1CC[C@@H](C)[C@@H]2CCC(C)=C[C@@H]21; InChIKey PLQMEXSCSAIXGB-SAXRGWBVSA-M

Synonyms: (+)-artemisinate; 2-[(1R,4R,4aS,8aR)-4,7-dimethyl-1,2,3,4,4a,5,6,8a-octahydronaphthalen-1-yl]prop-2-enoate; Artemisinic acid; artemisinic acid

KEGG C20309; MetaCyc CPD-13248; ChEBI 64782

Formed in:
- NADPH + O2 + artemisinic aldehyde => H2O + NADP + artemisinate (rxn22772, EC 1.14.13.-)
- NADPH + 2-hydroxypentadecanoate => H2O + NADP + 7 H+ + artemisinate (rxn36483, EC 1.2.1.5)
- NADH + 2-hydroxypentadecanoate => H2O + NAD + 7 H+ + artemisinate (rxn36484, EC 1.2.1.5)
- 3 NADPH + 3 O2 + 2 H+ + Amorpha-4,11-diene => 4 H2O + 3 NADP + artemisinate (rxn39972)
- 3 O2 + Amorpha-4,11-diene + 3 Reduced flavin <=> 4 H2O + 4 H+ + 3 Flavin + artemisinate (rxn40534, EC 1.14.14.114)
- O2 + Reduced flavin + artemisinic aldehyde <=> H2O + 2 H+ + Flavin + artemisinate (rxn42243)
- 3 O2 + Amorpha-4,11-diene + 3 reduced [NADPH--hemoprotein reductase] <=> 4 H2O + 4 H+ + artemisinate + 3 oxidized [NADPH--hemoprotein reductase] (rxn50129)
- O2 + artemisinic aldehyde + reduced [NADPH--hemoprotein reductase] <=> H2O + 2 H+ + artemisinate + oxidized [NADPH--hemoprotein reductase] (rxn50132)
- H2O + NADP + artemisinic aldehyde => NADPH + 2 H+ + artemisinate (rxn54910)
Consumed in:
- artemisinate <=> Artemisinin (rxn43683)
- O2 + H+ + artemisinate <=> H2O + (-)-arteannuin B (rxn60229)